microperfuranone biosynthetic gene cluster (FunBGCs FBGC00606)

Organism: Aspergillus nidulans FGSC A4
Core enzymes: NRPS-like

Genes, in cluster order
- micA (ANIA_03396; XP_661000.1; 938 aa, -): NRPS-like enzyme MicA

References: PMID 22627757, doi:10.1007/s00253-012-4098-9